Pathway: protein glycosylation
Organism: Sus scrofa (Pig)

Class: Protein modification

Member: UDP-GalNAc:beta-1,3-N-acetylgalactosaminyltransferase 1, gene B3GALNT1, UniProt Q864U6, EC 2.4.1.79
  a globoside Gb3Cer (d18:1(4E)) + UDP-N-acetyl-alpha-D-galactosamine => a globoside Gb4Cer (d18:1(4E)) + UDP + H(+) [RHEA:22252]
  Cofactors: Mg(2+)
  Location: Golgi apparatus membrane; Single-pass type II membrane protein
Member: Lactosylceramide 1,3-N-acetyl-beta-D-glucosaminyltransferase, gene B3GNT5, UniProt Q864U8, EC 2.4.1.206
  a beta-D-Gal-(1->4)-beta-D-Glc-(1<->1)-Cer(d18:1(4E)) + UDP-N-acetyl-alpha-D-glucosamine => a beta-D-GlcNAc-(1->3)-beta-D-Gal-(1->4)-beta-D-Glc-(1<->1)-Cer(d18:1(4E)) + UDP + H(+) [RHEA:13905]
  a neolactoside nLc4Cer(d18:1(4E)) + UDP-N-acetyl-alpha-D-glucosamine => a neolactoside IV(3)-beta-GlcNAc-nLc4Cer(d18:1(4E)) + UDP + H(+) [RHEA:23004]
  Location: Golgi apparatus membrane; Single-pass type II membrane protein
  Function: Beta-1,3-N-acetylglucosaminyltransferase that plays a key role in the synthesis of lacto- or neolacto-series carbohydrate chains on glycolipids, notably by participating in biosynthesis of HNK-1 and Lewis X carbohydrate structures. Has strong activity toward lactosylceramide (LacCer) and neolactotetraosylceramide (nLc(4)Cer; paragloboside), resulting in the synthesis of Lc(3)Cer and neolactopentaosylceramide (nLc(5)Cer), respectively. Probably plays a central role in regulating neolacto-series glycolipid synthesis during embryonic development.
Member: Beta-1,4-galactosyltransferase 5, gene B4GALT5, UniProt A0A1S6M251, EC 2.4.1.-, 2.4.1.274
  a beta-D-glucosyl-(1<->1')-N-acylsphing-4-enine + UDP-alpha-D-galactose => a beta-D-Gal-(1->4)-beta-D-Glc-(1<->1)-Cer(d18:1(4E)) + UDP + H(+) [RHEA:31495]
  Cofactors: Mn(2+)
  Location: Golgi apparatus, Golgi stack membrane; Single-pass type II membrane protein. Golgi apparatus
  Function: Catalyzes the synthesis of lactosylceramide (LacCer) via the transfer of galactose from UDP-galactose to glucosylceramide (GlcCer) (By similarity). LacCer is the starting point in the biosynthesis of all gangliosides (membrane-bound glycosphingolipids) which play pivotal roles in the CNS including neuronal maturation and axonal and myelin formation (By similarity). Plays a role in the glycosylation of BMPR1A and regulation of its protein stability (By similarity). Essential for extraembryonic development during early embryogenesis (By similarity).
  Function: (Microbial infection) May play a role in the glycosylation of porcine reproductive and respiratory syndrome virus GP5 protein and may be involved in the regulation of viral proliferation.
Member: Dolichyl-diphosphooligosaccharide--protein glycosyltransferase subunit DAD1, gene DAD1, UniProt Q29036
  Location: Endoplasmic reticulum membrane; Multi-pass membrane protein
  Function: Subunit of the oligosaccharyl transferase (OST) complex that catalyzes the initial transfer of a defined glycan (Glc(3)Man(9)GlcNAc(2) in eukaryotes) from the lipid carrier dolichol-pyrophosphate to an asparagine residue within an Asn-Xaa-Ser/Thr consensus motif in nascent polypeptide chains, the first step in protein N-glycosylation. N-glycosylation occurs cotranslationally and the complex associates with the Sec61 complex at the channel-forming translocon complex that mediates protein translocation across the endoplasmic reticulum (ER). All subunits are required for a maximal enzyme activity.
  Evidence for the pathway: by similarity
Member: Dolichyl-diphosphooligosaccharide--protein glycosyltransferase 48 kDa subunit, gene DDOST, UniProt Q29381
  Location: Endoplasmic reticulum membrane; Single-pass type I membrane protein
  Function: Subunit of the oligosaccharyl transferase (OST) complex that catalyzes the initial transfer of a defined glycan (Glc(3)Man(9)GlcNAc(2) in eukaryotes) from the lipid carrier dolichol-pyrophosphate to an asparagine residue within an Asn-Xaa-Ser/Thr consensus motif in nascent polypeptide chains, the first step in protein N-glycosylation (PubMed:11443278). N-glycosylation occurs cotranslationally and the complex associates with the Sec61 complex at the channel-forming translocon complex that mediates protein translocation across the endoplasmic reticulum (ER). All subunits are required for a maximal enzyme activity (By similarity). Required for the assembly of both SST3A- and SS3B-containing OST complexes (By similarity).
  Evidence for the pathway: experimental (PMID:11443278)
Member: Dolichol-phosphate mannosyltransferase subunit 1, gene DPM1, UniProt A5GFZ5, EC 2.4.1.83
  a di-trans,poly-cis-dolichyl phosphate + GDP-alpha-D-mannose = a di-trans,poly-cis-dolichyl beta-D-mannosyl phosphate + GDP [RHEA:21184]
  Cofactors: Mg(2+), Mn(2+), Ca(2+)
  Location: Endoplasmic reticulum
  Function: Transfers mannose from GDP-mannose to dolichol monophosphate to form dolichol phosphate mannose (Dol-P-Man) which is the mannosyl donor in pathways leading to N-glycosylation, glycosyl phosphatidylinositol membrane anchoring, and O-mannosylation of proteins; catalytic subunit of the dolichol-phosphate mannose (DPM) synthase complex.
  Evidence for the pathway: by similarity
Member: Galactoside alpha-(1,2)-fucosyltransferase 1, gene FUT1, UniProt Q29043, EC 2.4.1.69, 2.4.1.344
  a beta-D-galactosyl-(1->4)-N-acetyl-beta-D-glucosaminyl derivative + GDP-beta-L-fucose = an alpha-L-Fuc-(1->2)-beta-D-Gal-(1->4)-beta-D-GlcNAc derivative + GDP + H(+) [RHEA:50668]
  a ganglioside GA1 + GDP-beta-L-fucose => a ganglioside Fuc-GA1 + GDP + H(+) [RHEA:48320]
  a beta-D-Gal-(1->3)-beta-D-GlcNAc-(1->3)-beta-D-Gal-(1->4)-beta-D-Glc-(1<->1')-Cer(d18:1(4E)) + GDP-beta-L-fucose => alpha-L-fucosyl-(1->2)- beta-D-galactosyl-(1->3)-N-acetyl-beta-D-glucosaminyl-(1->3)-beta-D-galactosyl-(1->4)-beta-D-glucosyl-(1<->1')-N-acylsphing-4-enine + GDP + H(+) [RHEA:32175]
  a neolactoside nLc4Cer(d18:1(4E)) + GDP-beta-L-fucose => a neolactoside IV(2)-alpha-Fuc-nLc4Cer(d18:1(4E)) + GDP + H(+) [RHEA:48304]
  a ganglioside GM1 + GDP-beta-L-fucose => a ganglioside Fuc-GM1 + GDP + H(+) [RHEA:48292]
  beta-D-galactosyl-(1->3)-N-acetyl-D-galactosamine + GDP-beta-L-fucose => alpha-L-fucosyl-(1->2)-beta-D-galactosyl-(1->3)-N-acetyl-D-galactosamine + GDP + H(+) [RHEA:62964]
  Location: Golgi apparatus, Golgi stack membrane; Single-pass type II membrane protein
  Function: Catalyzes the transfer of L-fucose, from a guanosine diphosphate-beta-L-fucose, to the terminal galactose residue of glycoconjugates through an alpha(1,2) linkage leading to H antigen synthesis that is an intermediate substrate in the synthesis of ABO blood group antigens. H antigen is essential for maturation of the glomerular layer of the main olfactory bulb, in cell migration and early cell-cell contacts during tumor associated angiogenesis (By similarity). Preferentially fucosylates soluble lactose and to a lesser extent fucosylates glycolipids gangliosides GA1 and GM1a (By similarity).
  Evidence for the pathway: by similarity
Member: Galactoside alpha-(1,2)-fucosyltransferase 2, gene FUT2, UniProt Q10982, EC 2.4.1.69, 2.4.1.344
  a beta-D-galactosyl-(1->3)-N-acetyl-beta-D-glucosaminyl derivative + GDP-beta-L-fucose => an alpha-L-Fuc-(1->2)-beta-D-Gal-(1->3)-beta-D-GlcNAc derivative + GDP + H(+) [RHEA:50664] PMID:11132149, PMID:7592879
  a beta-D-galactosyl-(1->4)-N-acetyl-beta-D-glucosaminyl derivative + GDP-beta-L-fucose => an alpha-L-Fuc-(1->2)-beta-D-Gal-(1->4)-beta-D-GlcNAc derivative + GDP + H(+) [RHEA:50668] PMID:11132149, PMID:7592879
  a neolactoside nLc4Cer + GDP-beta-L-fucose => a neolactoside IV(2)-alpha-Fuc-nLc4Cer + GDP + H(+) [RHEA:48800]
  a neolactoside nLc4Cer(d18:1(4E)) + GDP-beta-L-fucose => a neolactoside IV(2)-alpha-Fuc-nLc4Cer(d18:1(4E)) + GDP + H(+) [RHEA:48304]
  a ganglioside GM1 + GDP-beta-L-fucose => a ganglioside Fuc-GM1 + GDP + H(+) [RHEA:48292]
  a ganglioside GA1 + GDP-beta-L-fucose => a ganglioside Fuc-GA1 + GDP + H(+) [RHEA:48320]
  Lc4Cer + GDP-beta-L-fucose => alpha-L-fucosyl-(1->2)-beta-D-galactosyl-(1->3)-N-acetyl-beta-D-glucosaminyl-(1->3)-beta-D-galactosyl-(1->4)-beta-D-glucosyl-(1<->1')-ceramide + GDP + H(+) [RHEA:48792]
  a beta-D-Gal-(1->3)-beta-D-GlcNAc-(1->3)-beta-D-Gal-(1->4)-beta-D-Glc-(1<->1')-Cer(d18:1(4E)) + GDP-beta-L-fucose => alpha-L-fucosyl-(1->2)- beta-D-galactosyl-(1->3)-N-acetyl-beta-D-glucosaminyl-(1->3)-beta-D-galactosyl-(1->4)-beta-D-glucosyl-(1<->1')-N-acylsphing-4-enine + GDP + H(+) [RHEA:32175]
  a ganglioside GD1b + GDP-beta-L-fucose => a ganglioside Fuc-GD1b + GDP + H(+) [RHEA:48324]
  a ganglioside GM1 (d18:1(4E)) + GDP-beta-L-fucose => a ganglioside Fuc-GM1 (d18:1(4E)) + GDP + H(+) [RHEA:42040]
  a globoside GalGb4Cer (d18:1(4E)) + GDP-beta-L-fucose => a globoside Globo-H (d18:1(4E)) + GDP + H(+) [RHEA:42044]
  a lactoside III(4)-a-Fuc-Lc4Cer + GDP-beta-L-fucose => a lactoside IV(2),III(4)-a-[Fuc]2-Lc4Cer + GDP + H(+) [RHEA:62616]
  beta-D-galactosyl-(1->3)-N-acetyl-D-galactosamine + GDP-beta-L-fucose => alpha-L-fucosyl-(1->2)-beta-D-galactosyl-(1->3)-N-acetyl-D-galactosamine + GDP + H(+) [RHEA:62964]
  Location: Golgi apparatus, Golgi stack membrane; Single-pass type II membrane protein
  Evidence for the pathway: experimental (PMID:11132149, PMID:7592879)
Member: Alpha-(1,6)-fucosyltransferase, gene FUT8, UniProt P79282, EC 2.4.1.68
  N(4)-{beta-D-GlcNAc-(1->2)-alpha-D-Man-(1->3)-[beta-D-GlcNAc-(1->2)-alpha-D-Man-(1->6)]-beta-D-Man-(1->4)-beta-D-GlcNAc-(1->4)-beta-D-GlcNAc}-L-asparaginyl-[protein] + GDP-beta-L-fucose => an N(4)-{beta-D-GlcNAc-(1->2)-alpha-D-Man-(1->3)-[beta-D-GlcNAc-(1->2)-alpha-D-Man-(1->6)]-beta-D-Man-(1->4)-beta-D-GlcNAc-(1->4)-[alpha-L-Fuc-(1->6)]-beta-D-GlcNAc}-L-asparaginyl-[protein] + GDP + H(+) [RHEA:12985]
  an N(4)-{beta-D-GlcNAc-(1->2)-alpha-D-Man-(1->3)-[alpha-D-Man-(1->6)]-beta-D-Man-(1->4)-beta-D-GlcNAc-(1->4)-beta-D-GlcNAc}-L-asparaginyl-[protein] + GDP-beta-L-fucose => an N(4)-{beta-D-GlcNAc-(1->2)-alpha-D-Man-(1->3)-[alpha-D-Man-(1->6)]-beta-D-Man-(1->4)-beta-D-GlcNAc-(1->4)-[alpha-L-Fuc-(1->6)]-beta-D-GlcNAc}-L-asparaginyl-[protein] + GDP + H(+) [RHEA:84135]
  Location: Golgi apparatus, Golgi stack membrane; Single-pass type II membrane protein
  Evidence for the pathway: by similarity
Member: Polypeptide N-acetylgalactosaminyltransferase 1, gene GALNT1, UniProt Q29121, EC 2.4.1.41
  L-seryl-[protein] + UDP-N-acetyl-alpha-D-galactosamine => a 3-O-[N-acetyl-alpha-D-galactosaminyl]-L-seryl-[protein] + UDP + H(+) [RHEA:23956] PMID:8748160
  L-threonyl-[protein] + UDP-N-acetyl-alpha-D-galactosamine => a 3-O-[N-acetyl-alpha-D-galactosaminyl]-L-threonyl-[protein] + UDP + H(+) [RHEA:52424] PMID:8748160
  Cofactors: Mn(2+)
  Location: [Polypeptide N-acetylgalactosaminyltransferase 1]: Golgi apparatus, Golgi stack membrane; Single-pass type II membrane protein. [Polypeptide N-acetylgalactosaminyltransferase 1 soluble form]: Secreted
  Evidence for the pathway: experimental (PMID:8748160)
Member: Probable beta-1,3-galactosyl-O-glycosyl-glycoprotein beta-1,6-N-acetylglucosaminyltransferase 7, gene GCNT7, UniProt A5GFW8, EC 2.4.1.-
  Location: Golgi apparatus membrane; Single-pass type II membrane protein
  Function: Probable glycosyltransferase.
  Evidence for the pathway: by similarity
Member: N-acetyllactosaminide alpha-1,3-galactosyltransferase, gene GGTA1, UniProt P50127, EC 2.4.1.87
  a beta-D-galactosyl-(1->4)-N-acetyl-beta-D-glucosaminyl derivative + UDP-alpha-D-galactose = an alpha-D-galactosyl-(1->3)-beta-D-galactosyl-(1->4)-N-acetyl-beta-D-glucosaminyl derivative + UDP + H(+) [RHEA:13013]
  Cofactors: Mn(2+)
  Location: Golgi apparatus, Golgi stack membrane; Single-pass type II membrane protein
  Evidence for the pathway: by similarity
Member: Mannosyl-oligosaccharide 1,2-alpha-mannosidase IA, gene MAN1A1, UniProt O02773, EC 3.2.1.113
  N(4)-(alpha-D-Man-(1->2)-alpha-D-Man-(1->2)-alpha-D-Man-(1->3)-[alpha-D-Man-(1->2)-alpha-D-Man-(1->3)-[alpha-D-Man-(1->2)-alpha-D-Man-(1->6)]-alpha-D-Man-(1->6)]-beta-D-Man-(1->4)-beta-D-GlcNAc-(1->4)-beta-D-GlcNAc)-L-asparaginyl-[protein] (N-glucan mannose isomer 9A1,2,3B1,2,3) + 4 H2O = N(4)-(alpha-D-Man-(1->3)-[alpha-D-Man-(1->3)-[alpha-D-Man-(1->6)]-alpha-D-Man-(1->6)]-beta-D-Man-(1->4)-beta-D-GlcNAc-(1->4)-beta-D-GlcNAc)-L-asparaginyl-[protein] (N-glucan mannose isomer 5A1,2) + 4 beta-D-mannose [RHEA:56008]
  N(4)-(alpha-D-Man-(1->2)-alpha-D-Man-(1->2)-alpha-D-Man-(1->3)-[alpha-D-Man-(1->3)-[alpha-D-Man-(1->2)-alpha-D-Man-(1->6)]-alpha-D-Man-(1->6)]-beta-D-Man-(1->4)-beta-D-GlcNAc-(1->4)-beta-D-GlcNAc)-L-asparaginyl-[protein] (N-glucan mannose isomer 8A1,2,3B1,3) + 3 H2O = N(4)-(alpha-D-Man-(1->3)-[alpha-D-Man-(1->3)-[alpha-D-Man-(1->6)]-alpha-D-Man-(1->6)]-beta-D-Man-(1->4)-beta-D-GlcNAc-(1->4)-beta-D-GlcNAc)-L-asparaginyl-[protein] (N-glucan mannose isomer 5A1,2) + 3 beta-D-mannose [RHEA:56028]
  Cofactors: Ca(2+)
  Regulation: Inhibited by both 1-deoxymannojirimycin and kifunensine.
  Location: Endoplasmic reticulum membrane; Single-pass type II membrane protein
  Evidence for the pathway: by similarity
Member: Alpha-1,6-mannosyl-glycoprotein 2-beta-N-acetylglucosaminyltransferase, gene MGAT2, UniProt O19071, EC 2.4.1.143
  an N(4)-{beta-D-GlcNAc-(1->2)-alpha-D-Man-(1->3)-[alpha-D-Man-(1->6)]-beta-D-Man-(1->4)-beta-D-GlcNAc-(1->4)-beta-D-GlcNAc}-L-asparaginyl-[protein] + UDP-N-acetyl-alpha-D-glucosamine = N(4)-{beta-D-GlcNAc-(1->2)-alpha-D-Man-(1->3)-[beta-D-GlcNAc-(1->2)-alpha-D-Man-(1->6)]-beta-D-Man-(1->4)-beta-D-GlcNAc-(1->4)-beta-D-GlcNAc}-L-asparaginyl-[protein] + UDP + H(+) [RHEA:12941]
  Cofactors: Mn(2+)
  Location: Golgi apparatus membrane; Single-pass type II membrane protein
  Function: Plays an essential role in protein N-glycosylation. Catalyzes the transfer of N-acetylglucosamine (GlcNAc) onto the free terminal mannose moiety in the core structure of the nascent N-linked glycan chain, giving rise to the second branch in complex glycans.
  Evidence for the pathway: by similarity
Member: Alpha-1,3-mannosyl-glycoprotein 4-beta-N-acetylglucosaminyltransferase C, gene MGAT4C, UniProt Q6ITT3, EC 2.4.1.145
  N(4)-{beta-D-GlcNAc-(1->2)-alpha-D-Man-(1->3)-[beta-D-GlcNAc-(1->2)-alpha-D-Man-(1->6)]-beta-D-Man-(1->4)-beta-D-GlcNAc-(1->4)-beta-D-GlcNAc}-L-asparaginyl-[protein] + UDP-N-acetyl-alpha-D-glucosamine = N(4)-{beta-D-GlcNAc-(1->2)-[beta-D-GlcNAc-(1->4)]-alpha-D-Man-(1->3)-[beta-D-GlcNAc-(1->2)-alpha-D-Man-(1->6)]-beta-D-Man-(1->4)-beta-D-GlcNAc-(1->4)-beta-D-GlcNAc}-L-asparaginyl-[protein] + UDP + H(+) [RHEA:16057]
  Cofactors: a divalent metal cation
  Location: Golgi apparatus membrane; Single-pass type II membrane protein
Member: UDP-N-acetylglucosamine--peptide N-acetylglucosaminyltransferase 110 kDa subunit, gene OGT, UniProt Q27HV0, EC 2.4.1.255
  L-seryl-[protein] + UDP-N-acetyl-alpha-D-glucosamine => 3-O-(N-acetyl-beta-D-glucosaminyl)-L-seryl-[protein] + UDP + H(+) [RHEA:48904]
  L-threonyl-[protein] + UDP-N-acetyl-alpha-D-glucosamine => 3-O-(N-acetyl-beta-D-glucosaminyl)-L-threonyl-[protein] + UDP + H(+) [RHEA:48908]
  Regulation: Subject to product inhibition by UDP.
  Location: Nucleus. Cytoplasm
  Evidence for the pathway: by similarity
Member: Dolichyl-diphosphooligosaccharide--protein glycosyltransferase subunit 1, gene RPN1, UniProt Q9GMB0
  Location: Endoplasmic reticulum membrane; Single-pass type I membrane protein
  Function: Subunit of the oligosaccharyl transferase (OST) complex that catalyzes the initial transfer of a defined glycan (Glc(3)Man(9)GlcNAc(2) in eukaryotes) from the lipid carrier dolichol-pyrophosphate to an asparagine residue within an Asn-Xaa-Ser/Thr consensus motif in nascent polypeptide chains, the first step in protein N-glycosylation (Probable). N-glycosylation occurs cotranslationally and the complex associates with the Sec61 complex at the channel-forming translocon complex that mediates protein translocation across the endoplasmic reticulum (ER). All subunits are required for a maximal enzyme activity (By similarity).
  Evidence for the pathway: by similarity
Member: Dolichyl-diphosphooligosaccharide--protein glycosyltransferase subunit 2, gene RPN2, UniProt Q9GL01
  Location: Endoplasmic reticulum. Endoplasmic reticulum membrane; Multi-pass membrane protein
  Function: Subunit of the oligosaccharyl transferase (OST) complex that catalyzes the initial transfer of a defined glycan (Glc(3)Man(9)GlcNAc(2) in eukaryotes) from the lipid carrier dolichol-pyrophosphate to an asparagine residue within an Asn-Xaa-Ser/Thr consensus motif in nascent polypeptide chains, the first step in protein N-glycosylation. N-glycosylation occurs cotranslationally and the complex associates with the Sec61 complex at the channel-forming translocon complex that mediates protein translocation across the endoplasmic reticulum (ER). All subunits are required for a maximal enzyme activity.
  Evidence for the pathway: by similarity
Member: CMP-N-acetylneuraminate-beta-galactosamide-alpha-2,3-sialyltransferase 1, gene ST3GAL1, UniProt Q02745, EC 2.4.3.4, 2.4.3.2
  a beta-D-galactosyl-(1->3)-N-acetyl-alpha-D-galactosaminyl derivative + CMP-N-acetyl-beta-neuraminate => an N-acetyl-alpha-neuraminyl-(2->3)-beta-D-galactosyl-(1->3)-N-acetyl-alpha-D-galactosaminyl derivative + CMP + H(+) [RHEA:21616] PMID:19820709, PMID:8288606
  a ganglioside GM1 (d18:1(4E)) + CMP-N-acetyl-beta-neuraminate => a ganglioside GD1a (d18:1(4E)) + CMP + H(+) [RHEA:18021] PMID:8288606
  ganglioside GM1 (d18:1(4E)/18:0) + CMP-N-acetyl-beta-neuraminate => ganglioside GD1a (18:1(4E)/18:0) + CMP + H(+) [RHEA:48248]
  a ganglioside GA1 (d18:1(4E)) + CMP-N-acetyl-beta-neuraminate => a ganglioside GM1b (d18:1(4E)) + CMP + H(+) [RHEA:47560] PMID:8288606
  a ganglioside GD1b + CMP-N-acetyl-beta-neuraminate => a ganglioside GT1b + CMP + H(+) [RHEA:48240]
  a 3-O-[beta-D-galactosyl-(1->3)-N-acetyl-alpha-D-galactosaminyl]-L-threonyl-[protein] + CMP-N-acetyl-beta-neuraminate => a 3-O-[N-acetyl-alpha-neuraminyl-(2->3)-beta-D-galactosyl-(1->3)-N-acetyl-alpha-D-galactosaminyl]-L-threonyl-[protein] + CMP + H(+) [RHEA:56208]
  a 3-O-[beta-D-galactosyl-(1->3)-N-acetyl-alpha-D-galactosaminyl]-L-seryl-[protein] + CMP-N-acetyl-beta-neuraminate => a 3-O-[N-acetyl-alpha-neuraminyl-(2->3)-beta-D-galactosyl-(1->3)-N-acetyl-alpha-D-galactosaminyl]-L-seryl-[protein] + CMP + H(+) [RHEA:56204]
  Location: Golgi apparatus, Golgi stack membrane; Single-pass type II membrane protein. Golgi apparatus, trans-Golgi network membrane; Single-pass type II membrane protein. Secreted
  Function: A beta-galactoside alpha2->3 sialyltransferase involved in terminal sialylation of glycoproteins and glycolipids (PubMed:19820709, PubMed:8288606). Catalyzes the transfer of sialic acid (N-acetyl-neuraminic acid; Neu5Ac) from the nucleotide sugar donor CMP-Neu5Ac onto acceptor Galbeta-(1->3)-GalNAc-terminated glycoconjugates through an alpha2-3 linkage (PubMed:19820709, PubMed:8288606). Adds sialic acid to the core 1 O-glycan, Galbeta-(1->3)-GalNAc-O-Ser/Thr, which is a major structure of mucin-type O-glycans (PubMed:19820709, PubMed:8288606). As part of a homeostatic mechanism that regulates CD8-positive T cell numbers, sialylates core 1 O-glycans of T cell glycoproteins, SPN/CD43 and PTPRC/CD45. Prevents premature apoptosis of thymic CD8-positive T cells prior to peripheral emigration, whereas in the secondary lymphoid organs controls the survival of CD8-positive memory T cells generated following a successful immune response (By similarity). Transfers sialic acid to asialofetuin, presumably onto Galbeta-(1->3)-GalNAc-O-Ser (PubMed:8288606). Sialylates GM1a, GA1 and GD1b gangliosides to form GD1a, GM1b and GT1b, respectively (By similarity) (PubMed:8288606).
  Evidence for the pathway: curator inference (PMID:8288606)
